A KEGG ortholog group

Pathways:
  Ras signaling pathway (map04014)

The ortholog described above: RAS protein activator-like 3
KEGG ortholog K17634
Symbol: RASAL3

Genes in model organisms:
  Homo sapiens (human): RASAL3
  Mus musculus (house mouse): Rasal3
  Rattus norvegicus (rat): Rasal3

Cross-references:
  GO: 0005096

References:
  Kupzig S et al. Studying the spatial and temporal regulation of Ras GTPase-activating proteins. Methods Enzymol 407:64-82 (2006) doi:10.1016/S0076-6879(05)07007-2
  Saito S et al. RASAL3, a novel hematopoietic RasGAP protein, regulates the number and functions of NKT cells. Eur J Immunol 45:1512-23 (2015) doi:10.1002/eji.201444977
